C1b-C8x:*-*:C5a+C5a-C8y+C8y; C1b-C8x:*-*:C5a+C8y-C8y+C8y; C1b-C8y:*-C8y:C5a+C5a-C5a+C8y; C1b-C8y:*-C8y:C5a+C5a-C8y+C8y; C5a-C8y:*-*:C1b+C1b+O5a-C8y+C8y+O1a; C5a-C8y:*-*:C1b+C8y+O5a-C8y+C8y+O1a; C5a-C8y:O5a+*-*+C8y:C1b+C1b-C1b+C8x; C5a-C8y:O5a+*-*+C8y:C1b+C1b-C8x+C8x
KEGG reaction class RC02459 (atom-type changes at the reaction centre, the different atoms and the matched atoms)

## Substrate-product pairs
  Nonaketamide monocyclic intermediate / Nonaketamide tricyclic intermediate

## Reactions
  Nonaketamide monocyclic intermediate <=> Nonaketamide tricyclic intermediate (R09188)

## Pathways
  Tetracycline biosynthesis (rn00253)
  Biosynthesis of type II polyketide products (rn01057)
  Metabolic pathways (rn01100)
  Biosynthesis of secondary metabolites (rn01110)

## Orthologs
  cyclase (K14250)
